MNXR121175: ubiquinol oxidase (H(+)-transporting)

Reaction: 5 PMF (MNXM01) [side 1] + 2 an electron-transfer quinol (MNXM162252) [side 1] + O2 (MNXM735438) [side 1] = 5 PMF (MNXM01) [side 2] + 2 an electron-transfer quinone (MNXM2824) [side 1] + 2 H2O (WATER) [side 1]
Mass and charge balanced. Transport between compartments.
Compounds:
- PMF (MNXM01; mnx:PMF), H, charge 1, SMILES [H+]
- an electron-transfer quinol (MNXM162252; metacycM:ETR-Quinols), C6H2O2*4, charge 0, SMILES [*]C1=C([*])C(O)=C([*])C([*])=C1O
- O2 (MNXM735438; chebi:15379), O2, charge 0, SMILES O=O
- an electron-transfer quinone (MNXM2824; metacycM:ETR-Quinones), C6O2*4, charge 0, SMILES [*]C1=C([*])C(=O)C([*])=C([*])C1=O
- H2O (WATER; mnx:WATER), H2O, charge 0, SMILES [H]O[H]
EC numbers: 7.1.1.3 (ubiquinol oxidase (H(+)-transporting)); 7.1.1.c

The same reaction in each source database:
- MetaCyc RXN-17801: 2 an electron-transfer quinol [inside] + dioxygen [inside] + 5 H+ [inside] => 2 an electron-transfer quinone [inside] + 5 H+ [outside] + 2 H2O [inside]
- ModelSEED rxn42964: O2 [inside] + 5 H+ [inside] + 2 ETR-Quinols [inside] = 2 H2O [inside] + 5 H+ [outside] + 2 ETR-Quinones [inside]
